Organism: Homo sapiens

Regulation collected from pathway and interaction resources:
1. RAG2 (V(D)J recombination-activating protein 2) activates [this gene product] [BioGRID, HINT, HPRD, Wang; PMID 14670978, 9036966, 25745109, 12861017]
2. BIRC6+RPS27A complex activates [this gene product] [SIGNOR; PMID 34199813]
3. BIRC6+UBA52 complex activates [this gene product] [SIGNOR; PMID 34199813]
4. BIRC6+UBB complex activates [this gene product] [SIGNOR; PMID 34199813]
5. BIRC6+UBC complex activates [this gene product] [SIGNOR; PMID 34199813]
6. HMGB2 (High mobility group protein B2) activates [this gene product] [HPRD, Wang; PMID 10490593]
7. RPS27A+UBE2A complex activates [this gene product] [SIGNOR; PMID 34199813]
8. RPS27A+UBE2B complex activates [this gene product] [SIGNOR; PMID 34199813]
9. RPS27A+UBE2C complex activates [this gene product] [SIGNOR; PMID 34199813]
10. RPS27A+UBE2D1 complex activates [this gene product] [SIGNOR; PMID 34199813]
11. RPS27A+UBE2D2 complex activates [this gene product] [SIGNOR; PMID 34199813]
12. RPS27A+UBE2D3 complex activates [this gene product] [SIGNOR; PMID 34199813]
13. RPS27A+UBE2D4 complex activates [this gene product] [SIGNOR; PMID 34199813]
14. RPS27A+UBE2E1 complex activates [this gene product] [SIGNOR; PMID 34199813]
15. RPS27A+UBE2E2 complex activates [this gene product] [SIGNOR; PMID 34199813]
16. RPS27A+UBE2E3 complex activates [this gene product] [SIGNOR; PMID 34199813]
17. RPS27A+UBE2G1 complex activates [this gene product] [SIGNOR; PMID 34199813]
18. RPS27A+UBE2G2 complex activates [this gene product] [SIGNOR; PMID 34199813]
19. RPS27A+UBE2H complex activates [this gene product] [SIGNOR; PMID 34199813]
20. RPS27A+UBE2I complex activates [this gene product] [SIGNOR; PMID 34199813]
21. RPS27A+UBE2J1 complex activates [this gene product] [SIGNOR; PMID 34199813]
22. RPS27A+UBE2J2 complex activates [this gene product] [SIGNOR; PMID 34199813]
23. RPS27A+UBE2K complex activates [this gene product] [SIGNOR; PMID 34199813]
24. RPS27A+UBE2L3 complex activates [this gene product] [SIGNOR; PMID 34199813]
25. RPS27A+UBE2L5 complex activates [this gene product] [SIGNOR; PMID 34199813]
26. RPS27A+UBE2L6 complex activates [this gene product] [SIGNOR; PMID 34199813]
27. RPS27A+UBE2M complex activates [this gene product] [SIGNOR; PMID 34199813]
28. RPS27A+UBE2N complex activates [this gene product] [SIGNOR; PMID 34199813]
29. RPS27A+UBE2NL complex activates [this gene product] [SIGNOR; PMID 34199813]
30. RPS27A+UBE2Q1 complex activates [this gene product] [SIGNOR; PMID 34199813]
31. RPS27A+UBE2Q2 complex activates [this gene product] [SIGNOR; PMID 34199813]
32. RPS27A+UBE2R2 complex activates [this gene product] [SIGNOR; PMID 34199813]
33. RPS27A+UBE2S complex activates [this gene product] [SIGNOR; PMID 34199813]
34. RPS27A+UBE2T complex activates [this gene product] [SIGNOR; PMID 34199813]
35. RPS27A+UBE2U complex activates [this gene product] [SIGNOR; PMID 34199813]
36. RPS27A+UBE2V1 complex activates [this gene product] [SIGNOR; PMID 34199813]
37. RPS27A+UBE2V2 complex activates [this gene product] [SIGNOR; PMID 34199813]
38. RPS27A+UBE2W complex activates [this gene product] [SIGNOR; PMID 34199813]
39. RPS27A+UBE2Z complex activates [this gene product] [SIGNOR; PMID 34199813]
40. UBA52+UBE2A complex activates [this gene product] [SIGNOR; PMID 34199813]
41. UBA52+UBE2B complex activates [this gene product] [SIGNOR; PMID 34199813]
42. UBA52+UBE2C complex activates [this gene product] [SIGNOR; PMID 34199813]
43. UBA52+UBE2D1 complex activates [this gene product] [SIGNOR; PMID 34199813]
44. UBA52+UBE2D2 complex activates [this gene product] [SIGNOR; PMID 34199813]
45. UBA52+UBE2D3 complex activates [this gene product] [SIGNOR; PMID 34199813]
46. UBA52+UBE2D4 complex activates [this gene product] [SIGNOR; PMID 34199813]
47. UBA52+UBE2E1 complex activates [this gene product] [SIGNOR; PMID 34199813]
48. UBA52+UBE2E2 complex activates [this gene product] [SIGNOR; PMID 34199813]
49. UBA52+UBE2E3 complex activates [this gene product] [SIGNOR; PMID 34199813]
50. UBA52+UBE2G1 complex activates [this gene product] [SIGNOR; PMID 34199813]
51. UBA52+UBE2G2 complex activates [this gene product] [SIGNOR; PMID 34199813]
52. UBA52+UBE2H complex activates [this gene product] [SIGNOR; PMID 34199813]
53. UBA52+UBE2I complex activates [this gene product] [SIGNOR; PMID 34199813]
54. UBA52+UBE2J1 complex activates [this gene product] [SIGNOR; PMID 34199813]
55. UBA52+UBE2J2 complex activates [this gene product] [SIGNOR; PMID 34199813]
56. UBA52+UBE2K complex activates [this gene product] [SIGNOR; PMID 34199813]
57. UBA52+UBE2L3 complex activates [this gene product] [SIGNOR; PMID 34199813]
58. UBA52+UBE2L5 complex activates [this gene product] [SIGNOR; PMID 34199813]
59. UBA52+UBE2L6 complex activates [this gene product] [SIGNOR; PMID 34199813]
60. UBA52+UBE2M complex activates [this gene product] [SIGNOR; PMID 34199813]
61. UBA52+UBE2N complex activates [this gene product] [SIGNOR; PMID 34199813]
62. UBA52+UBE2NL complex activates [this gene product] [SIGNOR; PMID 34199813]
63. UBA52+UBE2Q1 complex activates [this gene product] [SIGNOR; PMID 34199813]
64. UBA52+UBE2Q2 complex activates [this gene product] [SIGNOR; PMID 34199813]
65. UBA52+UBE2R2 complex activates [this gene product] [SIGNOR; PMID 34199813]
66. UBA52+UBE2S complex activates [this gene product] [SIGNOR; PMID 34199813]
67. UBA52+UBE2T complex activates [this gene product] [SIGNOR; PMID 34199813]
68. UBA52+UBE2U complex activates [this gene product] [SIGNOR; PMID 34199813]
69. UBA52+UBE2V1 complex activates [this gene product] [SIGNOR; PMID 34199813]
70. UBA52+UBE2V2 complex activates [this gene product] [SIGNOR; PMID 34199813]
71. UBA52+UBE2W complex activates [this gene product] [SIGNOR; PMID 34199813]
72. UBA52+UBE2Z complex activates [this gene product] [SIGNOR; PMID 34199813]
73. UBB+UBE2A complex activates [this gene product] [SIGNOR; PMID 34199813]
74. UBB+UBE2B complex activates [this gene product] [SIGNOR; PMID 34199813]
75. UBB+UBE2C complex activates [this gene product] [SIGNOR; PMID 34199813]
76. UBB+UBE2D1 complex activates [this gene product] [SIGNOR; PMID 34199813]
77. UBB+UBE2D2 complex activates [this gene product] [SIGNOR; PMID 34199813]
78. UBB+UBE2D3 complex activates [this gene product] [SIGNOR; PMID 34199813]
79. UBB+UBE2D4 complex activates [this gene product] [SIGNOR; PMID 34199813]
80. UBB+UBE2E1 complex activates [this gene product] [SIGNOR; PMID 34199813]
81. UBB+UBE2E2 complex activates [this gene product] [SIGNOR; PMID 34199813]
82. UBB+UBE2E3 complex activates [this gene product] [SIGNOR; PMID 34199813]
83. UBB+UBE2G1 complex activates [this gene product] [SIGNOR; PMID 34199813]
84. UBB+UBE2G2 complex activates [this gene product] [SIGNOR; PMID 34199813]
85. UBB+UBE2H complex activates [this gene product] [SIGNOR; PMID 34199813]
86. UBB+UBE2I complex activates [this gene product] [SIGNOR; PMID 34199813]
87. UBB+UBE2J1 complex activates [this gene product] [SIGNOR; PMID 34199813]
88. UBB+UBE2J2 complex activates [this gene product] [SIGNOR; PMID 34199813]
89. UBB+UBE2K complex activates [this gene product] [SIGNOR; PMID 34199813]
90. UBB+UBE2L3 complex activates [this gene product] [SIGNOR; PMID 34199813]
91. UBB+UBE2L5 complex activates [this gene product] [SIGNOR; PMID 34199813]
92. UBB+UBE2L6 complex activates [this gene product] [SIGNOR; PMID 34199813]
93. UBB+UBE2M complex activates [this gene product] [SIGNOR; PMID 34199813]
94. UBB+UBE2N complex activates [this gene product] [SIGNOR; PMID 34199813]
95. UBB+UBE2NL complex activates [this gene product] [SIGNOR; PMID 34199813]
96. UBB+UBE2Q1 complex activates [this gene product] [SIGNOR; PMID 34199813]
97. UBB+UBE2Q2 complex activates [this gene product] [SIGNOR; PMID 34199813]
98. UBB+UBE2R2 complex activates [this gene product] [SIGNOR; PMID 34199813]
99. UBB+UBE2S complex activates [this gene product] [SIGNOR; PMID 34199813]
100. UBB+UBE2T complex activates [this gene product] [SIGNOR; PMID 34199813]
101. UBB+UBE2U complex activates [this gene product] [SIGNOR; PMID 34199813]
102. UBB+UBE2V1 complex activates [this gene product] [SIGNOR; PMID 34199813]
103. UBB+UBE2V2 complex activates [this gene product] [SIGNOR; PMID 34199813]
104. UBB+UBE2W complex activates [this gene product] [SIGNOR; PMID 34199813]
105. UBB+UBE2Z complex activates [this gene product] [SIGNOR; PMID 34199813]
106. UBC+UBE2A complex activates [this gene product] [SIGNOR; PMID 34199813]
107. UBC+UBE2B complex activates [this gene product] [SIGNOR; PMID 34199813]
108. UBC+UBE2C complex activates [this gene product] [SIGNOR; PMID 34199813]
109. UBC+UBE2D1 complex activates [this gene product] [SIGNOR; PMID 34199813]
110. UBC+UBE2D2 complex activates [this gene product] [SIGNOR; PMID 34199813]
111. UBC+UBE2D3 complex activates [this gene product] [SIGNOR; PMID 34199813]
112. UBC+UBE2D4 complex activates [this gene product] [SIGNOR; PMID 34199813]
113. UBC+UBE2E1 complex activates [this gene product] [SIGNOR; PMID 34199813]
114. UBC+UBE2E2 complex activates [this gene product] [SIGNOR; PMID 34199813]
115. UBC+UBE2E3 complex activates [this gene product] [SIGNOR; PMID 34199813]
116. UBC+UBE2G1 complex activates [this gene product] [SIGNOR; PMID 34199813]
117. UBC+UBE2G2 complex activates [this gene product] [SIGNOR; PMID 34199813]
118. UBC+UBE2H complex activates [this gene product] [SIGNOR; PMID 34199813]
119. UBC+UBE2I complex activates [this gene product] [SIGNOR; PMID 34199813]
120. UBC+UBE2J1 complex activates [this gene product] [SIGNOR; PMID 34199813]
121. UBC+UBE2J2 complex activates [this gene product] [SIGNOR; PMID 34199813]
122. UBC+UBE2K complex activates [this gene product] [SIGNOR; PMID 34199813]
123. UBC+UBE2L3 complex activates [this gene product] [SIGNOR; PMID 34199813]
124. UBC+UBE2L5 complex activates [this gene product] [SIGNOR; PMID 34199813]
125. UBC+UBE2L6 complex activates [this gene product] [SIGNOR; PMID 34199813]
126. UBC+UBE2M complex activates [this gene product] [SIGNOR; PMID 34199813]
127. UBC+UBE2N complex activates [this gene product] [SIGNOR; PMID 34199813]
128. UBC+UBE2NL complex activates [this gene product] [SIGNOR; PMID 34199813]
129. UBC+UBE2Q1 complex activates [this gene product] [SIGNOR; PMID 34199813]
130. UBC+UBE2Q2 complex activates [this gene product] [SIGNOR; PMID 34199813]
131. UBC+UBE2R2 complex activates [this gene product] [SIGNOR; PMID 34199813]
132. UBC+UBE2S complex activates [this gene product] [SIGNOR; PMID 34199813]
133. UBC+UBE2T complex activates [this gene product] [SIGNOR; PMID 34199813]
134. UBC+UBE2U complex activates [this gene product] [SIGNOR; PMID 34199813]
135. UBC+UBE2V1 complex activates [this gene product] [SIGNOR; PMID 34199813]
136. UBC+UBE2V2 complex activates [this gene product] [SIGNOR; PMID 34199813]
137. UBC+UBE2W complex activates [this gene product] [SIGNOR; PMID 34199813]
138. UBC+UBE2Z complex activates [this gene product] [SIGNOR; PMID 34199813]
139. FOXO1 (Forkhead box protein O1) induces transcription of [this gene product] [GEREDB, KEGG, Pavlidis2021, TRRUST, DoRothEA confidence A; PMID 18469817, 21655267]
140. TCF3 (Transcription factor E2-alpha) induces transcription of [this gene product] [Pavlidis2021, TRRUST, DoRothEA confidence D; PMID 1714414, 21655267]
141. FOXP1 (Forkhead box protein P1) induces transcription of [this gene product] [PAZAR, Pavlidis2021, TRRUST, DoRothEA confidence A; PMID 21655267]
142. GATA3 (Trans-acting T-cell-specific transcription factor GATA-3) induces transcription of [this gene product] [ExTRI, TFactS; PMID 12027437]
143. GFI1 (Zinc finger protein Gfi-1) induces transcription of [this gene product] [IntAct; PMID 22201127]
144. Transcription factors without a cited paper, each induces transcription of [this gene product]: GATA2 [TFactS]
145. Binding partners, no direction known: CRK [DOMINO, SPIKE; PMID 17474147]; FOXO6 [KEGG]; KPNA1 [HINT, HPRD, Lit-BM-17, SPIKE; PMID 19118899, 8052633, 8777717, 16713569]; KPNA2 [BioGRID, HINT, HPRD, Lit-BM-17; PMID 8016130, 8777717]; NCK1 [DOMINO, SPIKE; PMID 17474147]; PLCG1 [DOMINO, InnateDB, SPIKE; PMID 17474147]; UBE2D2 [BioGRID, HINT; PMID 12629039, 19118899, 20122409, 26124138]; UBE2H [BioGRID, HINT; PMID 21256161, 19118899]

Intercellular roles and location: intracellular

Target: RAG1
Identifier: P15918
Protein name: V(D)J recombination-activating protein 1